Characterization of Dynamic Regulatory Gene and Protein Networks in Wheat Roots Upon Perceiving Water Deficit Through Comparative Transcriptomics Survey
Characterization of Dynamic Regulatory Gene and Protein Networks in Wheat Roots Upon Perceiving Water Deficit Through Comparative Transcriptomics Survey. Yousef Rahimi, et al. Front Plant Sci. 2021;12:710867. PMC8415571, F4

Flavonoid biosynthesis pathway. (1.14.14.91) Cytochrome P450 CYP73A100. (1.14.14.82) Flavonoid 3'-monooxygenase. (1.14.20.4) Leucoanthocyanidin dioxygenase. (1.3.1.77) Anthocyanidin reductase. Red color represents significant and characterized enzymes based on Oryza sativa annotation. Green color represents significant and non-characterized enzymes. White color represents characterized enzymes based on Arabidopsis thaliana annotation.
